Relations of Homo sapiens ELOVL5 in Comparative Toxicogenomics Database, through Pathway Commons
Gene-to-gene relations here were derived automatically, often by joining two papers through a shared chemical. They need not mean that one gene acts on the other.

ELOVL5 has its expression controlled by INS [PMID 28628672]; NOG [PMID 27188386].
ELOVL5 is affected by 17beta-estradiol [PMID 16514628, 32145629]; 17beta-hydroxy-5alpha-androstan-3-one [PMID 29581250]; 3-isobutyl-1-methyl-7H-xanthine [PMID 28628672]; 4,4'-sulfonyldiphenol [PMID 34186270]; Arsenic Trioxide [PMID 19128835]; CGP 52608 [PMID 28238834]; Di-n-hexyl phthalate [PMID 33043605]; FR900359 [PMID 37730182]; GW 4064 [PMID 30611723]; GW 7647 [PMID 30611723]; Lactic Acid [PMID 30851411]; N(alpha)-methyl-L-tryptophan [PMID 31054353]; Resveratrol [PMID 19167446]; acetylsalicylic acid [PMID 11906190, 15928584]; acrylamide [PMID 32763439]; afimoxifene [PMID 16514628]; aflatoxin B1 [PMID 27153756]; aristolochic acid A [PMID 33212167]; benzo[a]pyrene [PMID 20064835, 20498004, 22228805, 27901495]; benzo[a]pyrene diol epoxide I [PMID 19150397]; bisphenol A [PMID 31601247, 34186270]; bisphenol F [PMID 34186270]; cobalt dichloride [PMID 19320972]; copper(II) sulfate [PMID 19549813]; coumestrol [PMID 19167446].
ELOVL5 is affected by cyclosporin A [PMID 20106945]; dexamethasone [PMID 25047013, 28628672]; dorsomorphin [PMID 27188386]; fulvestrant [PMID 16514628, 31601247]; genistein [PMID 15378649]; hydroquinone [PMID 31256213]; indometacin [PMID 28628672]; isotretinoin [PMID 20436886]; ivermectin [PMID 32959892]; ketoconazole [PMID 36621641]; levonorgestrel [PMID 19074003]; methylmercury chloride [PMID 28001369]; oleic acid [PMID 30611723]; ozone [PMID 35430440]; paracetamol [PMID 21420995]; phenylmercury acetate [PMID 26272509, 27188386]; raloxifene hydrochloride [PMID 16514628]; testosterone undecanoate [PMID 19074003]; valproic acid [PMID 25979313].
ELOVL5 is in a complex with RORA.